Pathway figure: Proposed caffeic acid biosynthetic pathway
Paper: Biosynthesis of caffeic acid in Escherichia coli using its endogenous hydroxylase complex. Yuheng Lin, et al. Microb Cell Fact. 2012;11:42-42. PMC3379962, F1

Caption: Proposed caffeic acid biosynthetic pathway. (A) Native tyrosine biosynthetic pathway in E. coli. (B) The artificial dual pathway mediated by 4HPA3H and TAL for caffeic acid biosynthesis from tyrosine. PPS: phosphoenolpyruvate synthase; TKT: transketolase; CM-PDH: chorismate mutase-prephenate dehydrogenase; DAHPS: 3-deoxy-D-arabino- heptulosonate-7-phosphate synthase; 4HPA3H: 4-hydroxyphenylacetate 3-hydroxylase; TAL: tyrosine ammonia lyase; E4P: D-erythrose-4-phosphate; PEP: phosphoenolpyruvate; HPP: 4-hydroxyphenylpyruvate.
